# COQ3, Hexaprenyldihydroxybenzoate methyltransferase (Arabidopsis thaliana)

Lipid-related gene in the LIPID MAPS Proteome Database (LMP010460). Gene ID 817642. UniProt O49354.

Synonyms: ATCOQ3; coenzyme Q 3; COQ3; EMB3002; embryo defective 3002; F7F1.13; F7F1_13
EC Number: 2.1.1.114
Summary: The enzyme encoded by this gene has been shown to complement the Saccharomyces cerevisiae coq3 mutation and, therefore, to have hexaprenyldihydroxybenzoate methyltransferase activity. It is however likely that, in Arabidopsis, the enzyme catalyzes the methylation of nonaprenyldihydroxybenzoate as it is the prevalent polyprenoid in this plant species. The enzyme is a mitochondrial-localized methyltransferase involved in ubiquinone biosynthesis.
Catalytic Activity: S-adenosyl-L-methionine + 3,4-dihydroxy-5-all- trans-polyprenylbenzoate = S-adenosyl-L-homocysteine + 3-methoxy- 4-hydroxy-5-all-trans-polyprenylbenzoate.
Catalytic Activity: S-adenosyl-L-methionine + 3-(all-trans- polyprenyl)benzene-1,2-diol = S-adenosyl-L-homocysteine + 2- methoxy-6-(all-trans-polyprenyl)phenol.
Catalytic Activity: S-adenosyl-L-methionine + 3- demethylubiquinone-n = S-adenosyl-L-homocysteine + ubiquinone-n.
Pathway: Cofactor biosynthesis; ubiquinone biosynthesis.
Similarity: Belongs to the methyltransferase superfamily. UbiG/COQ3 family. {ECO:0000305}.
Subcellular Location: Mitochondrion matrix {ECO:0000305}.
KEGG pathways: Biosynthesis of secondary metabolites; Metabolic pathways; Ubiquinone and other terpenoid-quinone biosynthesis
Reactome pathways: Ubiquinol biosynthesis
GO function: 2-polyprenyl-6-methoxy-1,4-benzoquinone methyltransferase activity (IEA); 3-demethylubiquinone-9 3-O-methyltransferase activity (IEA); hexaprenyldihydroxybenzoate methyltransferase activity (IGI); polyprenyldihydroxybenzoate methyltransferase activity (IGI)
GO process: ubiquinone biosynthetic process (IGI)
GO component: mitochondrial envelope (IDA)
Domains: Methyltransferase type 11; S-adenosyl-L-methionine-dependent methyltransferase; Ubiquinone biosynthesis O-methyltransferase